MNXR152893: Alkyl glycerol phosphate hydrolase

Reaction: a 2-acyl-1-alkyl-sn-glycerol 3-phosphate (MNXM163083) + H2O (WATER) = 1-alkyl 2-acylglycerol (MNXM741344) + phosphate (MNXM9)
Not balanced or not checked.
Compounds:
- a 2-acyl-1-alkyl-sn-glycerol 3-phosphate (MNXM163083; metacycM:1-Alkyl-2-acyl-glycerol-3-phosphate), C5H7O7P*2, charge -2, SMILES [*]COC[C@H](COP(=O)([O-])[O-])OC([*])=O
- H2O (WATER; mnx:WATER), H2O, charge 0, SMILES [H]O[H]
- 1-alkyl 2-acylglycerol (MNXM741344; biggM:ak2g_cho), C4H6O4*2, charge 0, SMILES [*]OC[C@H](CO)OC([*])=O
- phosphate (MNXM9; chebi:43474), HO4P, charge -2, SMILES [H]OP(=O)([O-])[O-]
EC numbers: 3.1.3.4 (phosphatidate phosphatase)

The same reaction in each source database:
- BiGG AGLPH_cho (Alkyl glycerol phosphate hydrolase): Phosphate + 1-alkyl 2-acylglycerol = H2O H2O + 1-alkyl 2-acylglycerol 3-phosphate
